SynGO synapse annotation of Vps45
Organism: Rattus norvegicus
Type: Gene Ontology causal activity model
Rationale: Figure 5: VPS45 is enriched in the docked synaptic vesicle fraction. Experimental description: Result section, First sentence: To isolate docking complexes from RAT brain, we first prepared synaptosomes and subjected them to limited proteolysis to dissociate pre- and postsynaptic membranes

Annotated activities:
1. activity of Vps45 [cell fractionation: PMID 23622064]
   occurs in: synaptic vesicle (part of cerebral hemisphere) [PMID 23622064]

Gene products: Vps45